Transcription factor: ZBTB22 (zinc finger and BTB domain containing 22)
Species: Homo sapiens
Database: CollecTRI
Content: signed transcription factor to target gene interactions collected from curated and text-mined resources

Targets with no sign in the literature, counted as activated by default (2):
- ZBTB22 (zinc finger and BTB domain containing 22): ExTRI; PMID 12395198
- AMY2A (amylase alpha 2A): ExTRI; PMID 12395198
